MNXR117946: BtrI--L-glutamate ligase

Reaction: ATP (MNXM3) + L-glutamate (MNXM741173) + a BtrI [glutamyl-carrier protein] (MNXM97431) = ADP (MNXM40333) + gamma-L-Glutamyl-[acp] (MNXM727093) + phosphate (MNXM9)
Not balanced or not checked.
Compounds:
- ATP (MNXM3; chebi:30616), C10H12N5O13P3, charge -4, SMILES NC1=NC=NC2=C1N=CN2[C@@H]1O[C@H](COP(=O)([O-])OP(=O)([O-])OP(=O)([O-])[O-])[C@@H](O)[C@H]1O
- L-glutamate (MNXM741173; chebi:29985), C5H8NO4, charge -1, SMILES [NH3+][C@@H](CCC(=O)[O-])C(=O)[O-]
- a BtrI [glutamyl-carrier protein] (MNXM97431; metacycM:BtrI-Acyl-Carrier-Proteins), H4S*, charge 0, SMILES [H]S[*]([H])([H])[H]
- ADP (MNXM40333; chebi:456216), C10H12N5O10P2, charge -3, SMILES NC1=NC=NC2=C1N=CN2[C@@H]1O[C@H](COP(=O)([O-])OP(=O)([O-])[O-])[C@@H](O)[C@H]1O
- gamma-L-Glutamyl-[acp] (MNXM727093; chebi:81451), C5H8NO3S*, charge 0, SMILES [*]SC(=O)CC[C@H](N)C(=O)O
- phosphate (MNXM9; chebi:43474), HO4P, charge -2, SMILES [H]OP(=O)([O-])[O-]
EC numbers: 6.2.1.39 ([butirosin acyl-carrier protein]--L-glutamate ligase)

The same reaction in each source database:
- MetaCyc RXN-13213 (BtrI--L-glutamate ligase): a BtrI [glutamyl-carrier protein] + L-glutamate + ATP => an L-glutamyl-[BtrI L-glutamyl-carrier protein] + ADP + phosphate
